Transport systems of one family in the Transporter Classification Database (Porters (uniporters, symporters, antiporters)).

The highly specific Ni2+ uptake porter, HupE of 191 aas and 6 or 7 putative TMSs (Brito et al., 2010). HupE is a medium-affinity and low-capacity transporter - its periplasmic region, 22HVGLHADGTLAGLN35, binds Ni2+ with much higher affinity than the transmembrane 36HPFSGLDH43 one, which transports the metal into the cell (Albareda et al. 2015). The specificity of the transmembrane region is similar to that of the periplasmic one and to that of the full-length HupE (Rowińska-Żyrek 2017).
  Example: HupE of Rhizobium leguminosarum (P27650) [Bacteria]
  Substrates: nickel(2+)
  Protein: hupE (P27650) - Protein HupE - Rhizobium leguminosarum bv. viciae - 7 TMS - Cell inner membrane / Multi-pass membrane protein
  PMIDs: 1597428

The 6TMS Ni2+ uptake porter, HupE2 (Brito et al., 2010).
  Example: HupE2 of Rhizobium leguminosarum (Q1M8G8) [Bacteria]
  Substrates: nickel(2+)
  Protein: RL_RS27200 (Q1M8G8) - Putative transmembrane hydrogenase-related protein - Rhizobium leguminosarum bv. viciae (strain 3841) - 6 TMS - Golgi apparatus membrane / Multi-pass membrane protein
  PMIDs: 16640791

Urease accessory protein, UreJ
  Example: UreJ of Mesorhizobium loti (Q98CY5) [Bacteria]
  Substrates: nickel(2+)
  Protein: Q98CY5 - Urease accessory protein; UreJ - Rhizobium loti - 7 TMS - Membrane / Multi-pass membrane protein
  PMIDs: 11214968

HupE/UreJ family protein of 217 aas and 7 TMSs
  Example: UreJ of Microcystis aeruginosa
  Protein: WP_002792498.1 - HupE/UreJ family protein - Microcystis aeruginosa - 7 TMS

HupE/UreJ family protein of 223 aas and 7 TMSs
  Example: HupE of Flammeovirga pacifica
  Protein: WP_044217189.1 - HupE/UreJ family protein - Flammeovirga pacifica - 7 TMS

Uncharacterized protein of 252 aas and 7 C-terminal TMSs and an N-terminal hydrophilic domain.
  Example: UP of Niveispirillum sp. SYP-B3756
  Protein: WP_153204897.1 - hypothetical protein - Niveispirillum sp. SYP-B3756 - 7 TMS

HupE/UreJ family protein of 185 aas and 7 TMSs.
  Example: HupE of Nitrincola tibetensis
  Protein: WP_162301253.1 - HupE/UreJ family protein - Nitrincola tibetensis - 7 TMS

Hydantoin utilization protein A of 214 aas and 7 TMSs.
  Example: HupE of Roseovarius litoreus
  Protein: WP_149777770.1 - hydantoin utilization protein A - Roseovarius litoreus - 7 TMS

The entry described above is The 6TMS Ni2+ uptake transporter (HupE-UreJ) Family (TC 2.A.99).